RHEA:22600: sialate O-acetylesterase

Enzyme classification: EC 3.1.1.53, sialate O-acetylesterase
Equation: N-acetyl-9-O-acetylneuraminate + H2O = N-acetylneuraminate + acetate + H(+)
Left side:
- N-acetyl-9-O-acetylneuraminate: CHEBI:28999; formula C13H20NO10, charge -1; SMILES CC(=O)N[C@H]1[C@H]([C@H](O)[C@H](O)COC(C)=O)OC(O)(C(=O)[O-])C[C@@H]1O
- H2O [water]: CHEBI:15377; formula H2O, charge 0; SMILES O
Right side:
- N-acetylneuraminate: CHEBI:35418; formula C11H18NO9, charge -1; SMILES CC(=O)N[C@H]1[C@H]([C@H](O)[C@H](O)CO)OC(O)(C(=O)[O-])C[C@@H]1O
- acetate: CHEBI:30089; formula C2H3O2, charge -1; SMILES CC(=O)[O-]
- H(+) [hydron]: CHEBI:15378; formula H, charge 1; SMILES [H+]
Reaction SMILES (left to right): [H][C@@]1([C@H](O)[C@H](O)COC(C)=O)OC(O)(C(=O)[O-])C[C@H](O)[C@H]1NC(C)=O.[H]O[H]>>[H][C@@]1([C@H](O)[C@H](O)CO)OC(O)(C(=O)[O-])C[C@H](O)[C@H]1NC(C)=O.CC(=O)[O-].[H+]
Status: approved, chemically balanced.
Gene Ontology function: GO:0106330 sialate 9-O-acetylesterase activity
Cross-references: MetaCyc RXN-13182; KEGG R08601

Enzymes curated in Swiss-Prot (48 proteins, 48 organisms):
- Bovine coronavirus (strain Mebus) (BCoV) (BCV): HE, Hemagglutinin-esterase (P15776; experimental; PMID:18550812)
- Breda virus 1 (BRV-1): HE, Hemagglutinin-esterase (P0C0V9; experimental; PMID:19721004)
- Infectious salmon anemia virus (isolate Atlantic salmon/Norway/810/9/99) (ISAV): Segment-6, Hemagglutinin-esterase (Q8V3U0; experimental; PMID:14990724)
- Murine coronavirus (strain S) (MHV-S) (Murine hepatitis virus): HE, Hemagglutinin-esterase (P31614; experimental; PMID:22291594)
- Mus musculus (Mouse): Siae, Sialate O-acetylesterase (P70665; physiological direction left-to-right; experimental; PMID:10464298, PMID:8662838, PMID:23308225)
- Bovine coronavirus (strain 98TXSF-110-ENT) (BCoV-ENT) (BCV): HE, Hemagglutinin-esterase (P59711; by sequence model)
- Bovine coronavirus (strain 98TXSF-110-LUN) (BCoV-LUN) (BCV): HE, Hemagglutinin-esterase (Q8V437; by sequence model)
- Bovine coronavirus (strain F15) (BCoV) (BCV): HE, Hemagglutinin-esterase (P33468; by sequence model)
- Bovine coronavirus (strain G95) (BCoV) (BCV): HE, Hemagglutinin-esterase (Q66165; by sequence model)
- Bovine coronavirus (strain L9) (BCoV) (BCV): HE, Hemagglutinin-esterase (P59710; by sequence model)
- Bovine coronavirus (strain LSU-94LSS-051) (BCoV-LSU) (BCV): HE, Hemagglutinin-esterase (Q9QAR6; by sequence model)
- Bovine coronavirus (strain LY-138) (BCoV) (BCV): HE, Hemagglutinin-esterase (P31613; by sequence model)
- Bovine coronavirus (strain OK-0514) (BCoV) (BCV): HE, Hemagglutinin-esterase (Q9QAQ9; by sequence model)
- Bovine coronavirus (strain Ontario) (BCoV) (BCV): HE, Hemagglutinin-esterase (Q9DR81; by sequence model)
- Bovine coronavirus (strain Quebec) (BCoV) (BCV): HE, Hemagglutinin-esterase (P59709; by sequence model)
- Breda virus 2 (BRV-2): HE, Hemagglutinin-esterase (P0C0W0)
- Homo sapiens (Human): SIAE, Sialate O-acetylesterase (Q9HAT2; physiological direction left-to-right; curator inference; PMID:20555325, PMID:21803834)
- Human coronavirus HKU1 (isolate N1) (HCoV-HKU1): HE, Hemagglutinin-esterase (Q5MQD1; by sequence model)
- Human coronavirus HKU1 (isolate N2) (HCoV-HKU1): HE, Hemagglutinin-esterase (Q14EB1; by sequence model)
- Human coronavirus HKU1 (isolate N5) (HCoV-HKU1): HE, Hemagglutinin-esterase (Q0ZME8; by sequence model)
- Human coronavirus OC43 (HCoV-OC43): HE, Hemagglutinin-esterase (P30215; by sequence model)
- Human torovirus (HuTV): HE, Hemagglutinin-esterase (Q9Q9G3)
- Influenza C virus (strain C/Ann Arbor/1/1950): HE, Hemagglutinin-esterase-fusion glycoprotein (P68762; by sequence model)
- Influenza C virus (strain C/California/1978): HE, Hemagglutinin-esterase-fusion glycoprotein (P03465; by sequence model)
- Influenza C virus (strain C/England/892/1983): HE, Hemagglutinin-esterase-fusion glycoprotein (P07973)
- Influenza C virus (strain C/Great lakes/1167/1954): HE, Hemagglutinin-esterase-fusion glycoprotein (P07971)
- Influenza C virus (strain C/Hyogo/1/1983): HE, Hemagglutinin-esterase-fusion glycoprotein (P17003)
- Influenza C virus (strain C/Johannesburg/1/1966): HE, Hemagglutinin-esterase-fusion glycoprotein (P07975; by sequence model)
- Influenza C virus (strain C/Kyoto/41/1982): HE, Hemagglutinin-esterase-fusion glycoprotein (P17004)
- Influenza C virus (strain C/Mississippi/1980): HE, Hemagglutinin-esterase-fusion glycoprotein (P07970)
- Influenza C virus (strain C/Nara/1982): HE, Hemagglutinin-esterase-fusion glycoprotein (P17005)
- Influenza C virus (strain C/Nara/2/1985): HE, Hemagglutinin-esterase-fusion glycoprotein (Q67387; by sequence model)
- Influenza C virus (strain C/Pig/Beijing/10/1981): HE, Hemagglutinin-esterase-fusion glycoprotein (P07968; by sequence model)
- Influenza C virus (strain C/Pig/Beijing/115/1981): HE, Hemagglutinin-esterase-fusion glycoprotein (P07967; by sequence model)
- Influenza C virus (strain C/Pig/Beijing/439/1982): HE, Hemagglutinin-esterase-fusion glycoprotein (P07966)
- Influenza C virus (strain C/Taylor/1233/1947): HE, Hemagglutinin-esterase-fusion glycoprotein (P07974; by sequence model)
- Influenza C virus (strain C/Yamagata/10/1981): HE, Hemagglutinin-esterase-fusion glycoprotein (P68761)
- Influenza C virus (strain C/Yamagata/4/1988): HE, Hemagglutinin-esterase-fusion glycoprotein (P87691; by sequence model)
- Murine coronavirus (strain A59) (MHV-A59) (Murine hepatitis virus): HE, Hemagglutinin-esterase (P31615; by sequence model)
- Murine coronavirus (strain DVIM) (MHV-DVIM) (Murine hepatitis virus): HE, Hemagglutinin-esterase (O92367; by sequence model)
- Murine coronavirus (strain JHM) (MHV-JHM) (Murine hepatitis virus): HE, Hemagglutinin-esterase (Q83356; by sequence model)
- Pongo abelii (Sumatran orangutan) (Pongo pygmaeus abelii): SIAE, Sialate O-acetylesterase (Q5RFU0; physiological direction left-to-right; by similarity)
- Porcine hemagglutinating encephalomyelitis virus (strain 67N) (HEV-67N): HE, Hemagglutinin-esterase (Q8BB26; by sequence model)
- Porcine hemagglutinating encephalomyelitis virus (strain IAF-404) (HEV): HE, Hemagglutinin-esterase (Q8JSP9; by sequence model)
- Porcine torovirus (strain P10) (PoTV): HE, Hemagglutinin-esterase (Q70KP1)
- Puffinosis coronavirus (PV) (Puffinosis virus): HE, Hemagglutinin-esterase (O91262; by sequence model)
- Rat coronavirus (strain 681) (RCV-SDAV) (Sialodacryoadenitis virus SDAV-681): HE, Hemagglutinin-esterase (Q9IKD2; by sequence model)
- Rattus norvegicus (Rat): Siae, Sialate O-acetylesterase (P82450; physiological direction left-to-right; curator inference; PMID:2808434)

Literature: PMID:39321866, PMID:2808434, PMID:18550812, PMID:19721004, PMID:22291594, PMID:1991039, PMID:21803834
